Pathway figure: Impact of autogenous and post-intervention gut microbiota on immune cells in HCC
Paper: Emerging insights into the gut microbiota as a key regulator of immunity and response to immunotherapy in hepatocellular carcinoma. Siqi Ren, et al. Front Immunol. 2025;16(NA). PMC11893557, F2
Text mining of the figure suggests these Homo sapiens genes: NDUFA13, CXCL10, MTOR, CD4, GZMB, TF, IL25, CXCL16, CXCR6, MICE

Caption: The impact of autogenous and post-intervention gut microbiota on immune cells in HCC. (A) The use of 2,5-dimethyl celecoxib activates three beneficial bacteria. These bacteria, in turn, activate the AMPK signaling pathway and inhibit the mTOR signaling pathway in NK, CD4+ T, and CD8+ T cells within HCC. (B) Acetate derived from Bacteroides thetaiotaomicron induces the polarization of M1 macrophages in HCC, enhancing the secretion of IFN-γ and GZMB by CD8+ T cells. (C) D-lactic acid, produced by the fermentation of Lactobacillus delbrueckii, converts M2 macrophages into M1 macrophages in HCC. (D) The use of antibiotics causes the imbalance of intestinal flora, which induces the proliferation of colon epithelial cluster cells to secrete a large amount of IL-25 and further promotes the vicarious activation of macrophages and the secretion of CXCL10, ultimately leading to the progression of HCC. (E) Antibiotic-induced dysbiosis promotes the secretion of the chemokine CXCL16 by liver sinusoidal endothelial cells via bile acids as messengers. CXCL16 acts on CXCR6+ liver NKT cells to produce IFN-γ. (F) The use of the probiotic mixture Pro-hep reduces Th17 cell polarization in HCC, subsequently downregulating IL-17 production. (G) Feces from WT mice or mice treated with antibiotics and then supplemented with Lactobacillus reuteri were transplanted into HCC mice, and a decrease in ILC3 cells in TME was found. (H) Mice with XYXD diet showed an increase in Bacteroides and Lactobacillus, a decrease in Eubacterium, and an increase in BSH (bile salt hydrolase) production. BSH converts conjugated bile acids into primary bile acids, while Eubacteria inhibits the conversion of primary bile acids to secondary bile acids. The accumulated primary bile acids ultimately trigger CXCR6’s recruitment of NKT cells in the liver and secretion of IFN-γ to combat HCC tumor cells
